Reaction: 1-18:2(9Z,12Z)-2-lysophosphatidylcholine (MNXM1091653) + tetradecanoate (MNXM314) = Phosphatidylcholine(18:2(9Z,12Z)/14:0) (MNXM1093778) + H2O (WATER)
Not balanced or not checked.
Compounds:
- 1-18:2(9Z,12Z)-2-lysophosphatidylcholine (MNXM1091653; biggM:1agpc182)
- tetradecanoate (MNXM314; chebi:30807), C14H27O2, charge -1, SMILES CCCCCCCCCCCCCC(=O)[O-]
- Phosphatidylcholine(18:2(9Z,12Z)/14:0) (MNXM1093778; biggM:pc182n6140)
- H2O (WATER; mnx:WATER), H2O, charge 0, SMILES [H]O[H]

The same reaction in each source database:
- BiGG: H+ + Tetradecanoate (n-C14:0) + 1-18:2(9Z,12Z)-2-lysophosphatidylcholine = H2O H2O + Phosphatidylcholine(18:2(9Z,12Z)/14:0)

Names: Phospholipase A2 (18:2(9Z,12Z)/14:0) (phosphatidylcholine)

Source identifiers: BiGG PLA2PC_LNA_MYRS_c
MetaNetX MNXR160891
